AKT1 (Homo sapiens): relations recorded in Comparative Toxicogenomics Database (part 1 of 2)
This database curates links between chemicals and genes. Its gene-to-gene pairs are inferred by rule, often only because both genes are linked to the same chemical, so the cited papers may not show a direct effect.

AKT1 catalyses a step that precedes the step catalysed by AGT [PMID 16003179, 32045588]; LPL [PMID 15910848, 32045588]; PPARD [PMID 29289645, 32045588].
AKT1 changes the state of AGT [PMID 26111765, 32045588]; ALDH3B1 [PMID 20699116, 32045588]; ALG2 [PMID 16094411, 18997320]; ALOX5 [PMID 7577949, 16094411]; ALPP [PMID 16094411, 16815919]; ANXA5 [PMID 11578147, 16076491, 16094411]; AOC1 [PMID 12072962, 16094411]; BAD [PMID 9346240, 9381178, 9580112, 9636168, 9651683, 10082559 and 121 more]; BAX [PMID 15642728, 16679323, 17525161, 17911107, 20664932, 34587475 and 2 more]; BID [PMID 16094411, 19261616, 19284563]; BIRC5 [PMID 36807944]; CALM1 [PMID 15381065, 15628869, 16094411]; CAPN1 [PMID 16094411, 31398423]; CASP3 [PMID 14990993, 16985072, 21655183, 25094029, 31874162, 32802178 and 2 more]; CASP9 [PMID 9812896, 16985072, 18840507, 21655183, 25063029, 25094029 and 1 more]; CASR [PMID 16094411]; CDC25C [PMID 15930307]; CDK1 [PMID 15930307, 27720946]; CDK5R1 [PMID 16094411, 18242949]; CHEK2 [PMID 15930307]; CHUK [PMID 10485710, 12048203, 15483224, 15538382, 18515365, 18794113 and 6 more]; CP [PMID 16094411, 17242517]; CXCL8 [PMID 17082639]; EZH2 [PMID 16224021, 23255093, 26517694, 33593912, 34230470, 34489572 and 5 more]; F8 [PMID 11513607, 16094411].
AKT1 changes the state of FLNA [PMID 10775444, 12198493, 15024089, 15228085, 16442073, 18088087 and 55 more]; FOXO1 [PMID 10102273, 10358075, 10358076, 11030146, 11237865, 11311120 and 96 more]; GABBR1 [PMID 15627515, 16094411]; GABBR2 [PMID 15627515, 16094411]; GAST [PMID 9277405, 16094411]; GHRL [PMID 15998659, 32045588]; GSK3B [PMID 7980435, 8524413, 8985174, 9478990, 9582355, 9712142 and 361 more]; IL1B [PMID 16094411, 21320518]; IL2 [PMID 16094411, 21320518]; ITGB1BP2 [PMID 16094411, 23184943]; ITIH1 [PMID 16094411, 16768462]; ITIH2 [PMID 16094411, 16768462]; JUN [PMID 18089842, 27087131]; MAPK1 [PMID 16763222, 32305283, 34963561]; MAPK3 [PMID 16763222, 32305283, 34963561]; MARCO [PMID 16094411, 18836211]; MGP [PMID 16094411, 18369157]; MMP2 [PMID 16094411, 22314268]; MMP9 [PMID 16094411, 22314268]; MTOR [PMID 1614535, 10499523, 10567225, 10843732, 10910062, 11352916 and 154 more]; OCLN [PMID 11054866, 16094411]; PARP1 [PMID 10075725, 16985072, 17339365, 19261616, 20386985, 21266360 and 3 more]; PCDH19 [PMID 16094411, 18469813]; PPY [PMID 15998659, 32045588]; PRL [PMID 6197504, 16094411].
AKT1 changes the state of PRLR [PMID 6197504, 16094411]; PTK2 [PMID 10075725, 10640419, 11054866, 14990993, 16094411, 21266360 and 3 more]; PYY [PMID 15998659, 32045588]; RELA [PMID 27087131]; RPS6 [PMID 10748124, 11940578, 12193593, 12438239, 12909616, 14998784 and 187 more]; RYR1 [PMID 15381065, 15628869, 16094411]; S100A13 [PMID 16094411, 16766622]; S100A2 [PMID 16094411, 17239974]; S100A8 [PMID 16094411, 17050004]; S100A9 [PMID 16094411, 17050004]; SOD1 [PMID 16094411]; SP1 [PMID 22718198, 26385185]; SUGT1 [PMID 16094411, 23184943]; TJP1 [PMID 11054866, 16094411]; TNFAIP6 [PMID 16094411, 16768462]; TNNC1 [PMID 16094411, 18212018]; TP53 [PMID 18794358, 23431171, 30658077, 32045588]; UMOD [PMID 16094411, 35263610]; WNT5A [PMID 16094411, 24658506].
AKT1 controls expression of ABCB1; ACTA2 [PMID 31348943]; BAX [PMID 20386985]; BBC3 [PMID 35259468]; BCL2 [PMID 20386985]; BECN1 [PMID 31874162]; BIN1; CCND1 [PMID 20228224, 20862710]; CD34; CDC6 [PMID 20862710]; CDH1 [PMID 31348943]; CDKN1A [PMID 34624459]; FASN; HIF1A [PMID 18924134, 26530725]; HMOX1 [PMID 21840424, 26385185]; IL6; ITGAM [PMID 16617325]; MAP1LC3B [PMID 31874162]; MCL1 [PMID 12445202, 32305283, 32802178, 34963561]; MKNK1 [PMID 16763222]; MMP10; MMP2 [PMID 25094029, 26509796]; MMP9 [PMID 25094029, 26509796, 26514923, 27087131]; MYC [PMID 9108028, 23403638]; NRF1 [PMID 21856379].
AKT1 controls expression of PCNA; PTEN; PTGS2 [PMID 15980035]; RARB [PMID 16417524, 16613989]; SNAI1; SP1 [PMID 34963561]; SREBF1; SRR [PMID 24012499]; TFAM [PMID 21856379]; TGIF1 [PMID 21649584]; TH [PMID 21856379]; TNF; TNFSF10 [PMID 17283156]; VEGFA [PMID 26530725]; ZEB2 [PMID 31348943].
AKT1 controls production of Ca ++ [PMID 16094411]; malonaldehyde [PMID 32045588]; triglyceride [PMID 32045588].
AKT1 has its expression controlled by ARRB2 [PMID 19239323]; DNAJC3 [PMID 31966674]; IFNA2 [PMID 17077332]; INS; MIR184 [PMID 35690295]; MIR34C [PMID 35499148]; NLRC5; NQO2 [PMID 24968355]; PTEN [PMID 16438844, 33256086]; SLC20A1 [PMID 23308213]; TGFB1 [PMID 33010222]; TP63 [PMID 21266360]; TXN [PMID 17654042]; XPA [PMID 18585952].
AKT1 has its state changed by ABCC1 [PMID 12018890, 18566239, 21655183, 23052202]; ACACB [PMID 33957017]; ADIPOQ [PMID 19081562, 19435893]; ADRB2 [PMID 30986742]; AHR [PMID 27312872]; AKR1C3 [PMID 19010312, 19435893, 20036328, 21910479, 30296409]; AKR7A2 [PMID 21910479, 30296409]; ALB [PMID 11961005, 30296409]; ALOX5 [PMID 10698703, 27411387, 30296409]; ANGPT2 [PMID 31838054]; AOC3 [PMID 16081681, 30296409]; APP [PMID 12192006, 24276282, 30296409]; AQP9 [PMID 15336539, 16968895, 18566239, 19100828, 21655183, 23563754 and 1 more]; AREG [PMID 1374684, 1381348, 2466336, 2833705, 7543144, 7624799 and 116 more]; ARL6IP5 [PMID 28428137]; ATF3 [PMID 34364923]; ATM [PMID 30296409]; ATP7A [PMID 29058724, 30296409]; BCL2 [PMID 16215670]; BCL2L11 [PMID 21655183]; BDNF [PMID 1374684, 1381348, 2466336, 2833705, 7543144, 7624799 and 115 more]; BMAL1 [PMID 29061316]; BMP15 [PMID 19435893, 22366471]; BMP2 [PMID 19435893, 23313114]; BRCA1 [PMID 18997820].
AKT1 has its state changed by C5; CAMKK2 [PMID 28634229]; CASC9 [PMID 35238236]; CAT [PMID 7491977, 9825118, 11297530, 11641398, 18930813, 19231354 and 8 more]; CAV1; CBX7 [PMID 32621571]; CCN1 [PMID 19530242]; CDK1 [PMID 8978681, 9228007, 9445477, 9690513, 9722592, 10377409 and 1348 more]; CDK2 [PMID 13678960, 15996891, 16303314, 22322096, 23749302, 24670654 and 4 more]; CDKN1A [PMID 28757460, 29486183]; CGA [PMID 19435893, 19501113, 20378682, 22451503]; CGB3 [PMID 8263139, 18191855, 19368227, 19435893, 20130263, 22429990 and 2 more]; CGB5 [PMID 8263139, 18191855, 19368227, 19435893, 20130263, 22429990 and 2 more]; CGB8 [PMID 8263139, 18191855, 19368227, 19435893, 20130263, 22429990 and 2 more]; CHRNA7 [PMID 35929799]; CNR2; COMT [PMID 15288375, 19435893]; CSF2 [PMID 30296409, 37871686]; CSF3 [PMID 18566239, 21655183, 22940758]; CSNK2A1 [PMID 12149249, 15818404, 18669648, 20071362, 20166139, 20363803 and 31 more]; CXCL12; CXCL2; CXCL8 [PMID 33396024]; CYP19A1 [PMID 9435150, 16024248, 16030167, 16054388, 16569475, 19435893 and 4 more]; CYP1A1 [PMID 19435893, 19666078, 25061110, 30296409, 31374317, 34171359 and 1 more].
AKT1 has its state changed by CYP1A2 [PMID 12814970, 16789737, 19666078, 25061110, 30296409, 38230788]; CYP1B1 [PMID 15479032, 16789737, 19666078, 38230788]; CYP2A13 [PMID 26084420]; CYP2C19 [PMID 9714305, 19435893]; CYP2C9 [PMID 25061110, 30296409]; CYP2D6 [PMID 25061110, 30296409]; CYP2E1 [PMID 25061110, 30296409]; CYP3A4 [PMID 25061110, 30296409]; CYP4A11 [PMID 25061110, 30296409]; DCXR [PMID 28595002, 30296409]; DEFA1; DEFA1B; DNAJC3 [PMID 31966674]; EEF1A2 [PMID 37051183]; EGF [PMID 1374684, 1381348, 2466336, 2833705, 7543144, 7624799 and 118 more]; EGFR [PMID 1374684, 1381348, 2466336, 2833705, 7543144, 7624799 and 120 more]; EPO [PMID 1374684, 1381348, 2466336, 2833705, 7543144, 7624799 and 115 more]; ERBB2 [PMID 1374684, 1381348, 2466336, 2833705, 7543144, 7624799 and 118 more]; ERBB3 [PMID 1374684, 1381348, 2466336, 2833705, 7543144, 7624799 and 134 more]; EREG [PMID 1374684, 1381348, 2466336, 2833705, 7543144, 7624799 and 116 more]; ESR1 [PMID 1374684, 1381348, 1652056, 2466336, 2833705, 7543144 and 186 more]; ESRRA [PMID 19435893, 20351196]; FASLG [PMID 31445927]; FBXO22 [PMID 34182063]; FGF2 [PMID 1374684, 1381348, 2466336, 2833705, 7543144, 7624799 and 115 more].
AKT1 has its state changed by FGF7 [PMID 1374684, 1381348, 2466336, 2833705, 7543144, 7624799 and 115 more]; FGF8 [PMID 1374684, 1381348, 2466336, 2833705, 7543144, 7624799 and 116 more]; FGF9 [PMID 1374684, 1381348, 2466336, 2833705, 7543144, 7624799 and 117 more]; FGFR2 [PMID 1374684, 1381348, 2466336, 2833705, 7543144, 7624799 and 119 more]; FLT3LG [PMID 1374684, 1381348, 2466336, 2833705, 7543144, 7624799 and 115 more]; FOSL1 [PMID 35499148]; FSHB [PMID 8263139, 17028438, 18535249, 19081562, 19435893, 19501113 and 12 more]; GCLC [PMID 18556457]; GDF9 [PMID 19435893, 22366471]; GPER1 [PMID 30590302]; GPX1 [PMID 8824885, 30296409]; GRK2 [PMID 13678960, 15996891, 16236484, 16303314]; GSDMD [PMID 34920032]; GSTM1 [PMID 22867088]; HBEGF [PMID 1374684, 1381348, 2466336, 2833705, 7543144, 7624799 and 116 more]; HDAC6 [PMID 22552774, 34910997]; HGF [PMID 1374684, 1381348, 2466336, 2833705, 7543144, 7624799 and 116 more]; HRH1 [PMID 32061592]; HSD17B1 [PMID 16054388, 18855374, 19435893]; HSD17B12 [PMID 16166196, 17280614, 17641292, 19435893]; HSD17B2 [PMID 16054388, 19435893]; HSD17B4 [PMID 16054388, 19435893]; HSD17B7 [PMID 16054388, 19435893]; HSPA1A [PMID 30600586]; HSPA9 [PMID 33880675].
AKT1 has its state changed by HTN3 [PMID 18975018, 30296409]; IAPP [PMID 16204373, 23793354, 30296409]; IFNG [PMID 24518246, 30296409]; IGF1 [PMID 17656051, 19081562, 19435893, 21239528, 21315524, 21664031 and 7 more]; IGF1R [PMID 13678960, 15996891, 16303314, 19946718]; IGF2 [PMID 19435893, 21664031, 24055520]; IKBKG [PMID 13678960, 15996891, 16303314, 30296409]; IL13 [PMID 24518246, 30296409]; IL18; IL1B [PMID 10802230, 30296409]; IL2 [PMID 1652056, 7637810, 7982920, 8052307, 8524413, 8617294 and 64 more]; IL3; IL6; IL7 [PMID 31712395]; ILK [PMID 8978681, 9228007, 9445477, 9690513, 9722592, 9736715 and 1254 more]; INS [PMID 8524413, 8617294, 8978681, 9065430, 9108028, 9109420 and 23 more]; IRS1 [PMID 1374684, 1381348, 2466336, 2833705, 7543144, 7624799 and 116 more]; ITGB1 [PMID 32818624]; ITGB3 [PMID 21332719]; JAG1 [PMID 25118938]; JAG2 [PMID 25118938]; KISS1 [PMID 32043704]; KITLG [PMID 1374684, 1381348, 2466336, 2833705, 7543144, 7624799 and 115 more]; LAIR1 [PMID 36810933]; LHB [PMID 8263139, 19394185, 19435893, 23433069].
AKT1 has its state changed by MAPK8 [PMID 13678960, 15996891, 16303314, 20534739, 23255093]; MDK [PMID 1374684, 1381348, 2466336, 2833705, 7543144, 7624799 and 116 more]; MEG3 [PMID 32057180, 33895847]; MET [PMID 1374684, 1381348, 2466336, 2833705, 7543144, 7624799 and 119 more]; MIR138-1 [PMID 26084420]; MIR191 [PMID 33743404]; MIR19A [PMID 27113042]; MIR19B1 [PMID 27113042]; MIR21 [PMID 23255093, 23466500, 24535223]; MIR34C [PMID 35499148]; MIR532 [PMID 37471645]; MT2A [PMID 24680926]; MTOR [PMID 8978681, 9228007, 9445477, 9690513, 9722592, 10377409 and 1279 more]; MUC1 [PMID 22457794]; NAMPT [PMID 19435893, 23315983]; NFKB1 [PMID 23396362]; NGF [PMID 29407470]; NLRC5; NOTCH1 [PMID 25118938]; NQO1 [PMID 9343371, 15044633, 30296409]; NRF1 [PMID 21856379, 22378314]; NRG1 [PMID 1374684, 1381348, 2466336, 2833705, 7543144, 7624799 and 116 more]; NTF3 [PMID 1374684, 1381348, 2466336, 2833705, 7543144, 7624799 and 116 more]; NTS; OTUB2.
AKT1 has its state changed by P2RY1; PARK7 [PMID 28245986]; PARP1 [PMID 25536389, 30296409]; PDGFA [PMID 1374684, 1381348, 2466336, 2833705, 7543144, 7624799 and 115 more]; PDGFB [PMID 1374684, 1381348, 1652056, 2466336, 2833705, 7543144 and 185 more]; PDK1 [PMID 20361045, 28634229]; PHLPP1 [PMID 15808505, 17386267, 34182063]; PHLPP2 [PMID 15808505, 17386267, 30910432]; PIK3CA [PMID 1374684, 1381348, 1652056, 2466336, 2833705, 7543144 and 701 more]; PIK3CB [PMID 1374684, 1381348, 1652056, 2466336, 2833705, 7543144 and 185 more]; PLD1 [PMID 14640974]; PNPLA2; POR [PMID 20561902, 21215309, 25061110, 27558805, 29058724, 30296409]; POSTN [PMID 33010222]; PPARD [PMID 19906781]; PRDX1 [PMID 30296409]; PRKCD [PMID 13678960, 15996891, 16303314, 25523949, 30296409]; PRKCZ [PMID 11723139, 11748077, 13678960, 15884057, 15996891, 16236484 and 1 more]; PRL [PMID 2943108, 12650681, 19435893]; PRNP [PMID 17112476, 30296409]; PTEN [PMID 1652056, 7637810, 7982920, 8052307, 8524413, 8617294 and 80 more]; PTK2 [PMID 8978681, 9228007, 9445477, 9690513, 9722592, 10377409 and 1250 more]; PTK2B [PMID 13678960, 15996891, 16168102, 16303314]; RAC1 [PMID 1374684, 1381348, 2466336, 2833705, 7543144, 7624799 and 134 more]; RAP1GAP [PMID 16236484].
AKT1 has its state changed by RHOB [PMID 23153558]; RICTOR [PMID 9736715, 10570282, 10574698, 10949937, 11136732, 11313365 and 28 more]; SHC1 [PMID 1374684, 1381348, 1652056, 2466336, 2833705, 7543144 and 184 more]; SIRT6 [PMID 30296409, 36356655]; SLC22A6 [PMID 16789737, 21244849]; SLC2A1 [PMID 17064664, 18566239, 21655183]; SLC31A1; SLC39A7 [PMID 22317921]; SLC39A8 [PMID 18556457]; SLC45A4 [PMID 29058724, 30296409]; SNCA [PMID 30296409]; SOCS3 [PMID 32062438]; SOD1 [PMID 8824885, 22884995, 30296409]; SOD2 [PMID 10464329, 11297530, 12538496, 16162655, 16910777, 18930813 and 6 more]; SOS1-IT1 [PMID 35279586]; SP1 [PMID 18556457]; SRC [PMID 1374684, 1381348, 1652056, 2466336, 2833705, 7543144 and 192 more]; SULT1E1 [PMID 19435893]; TCL1B [PMID 20228224]; TFAM [PMID 21856379, 22378314]; TGFA [PMID 1374684, 1381348, 2466336, 2833705, 7543144, 7624799 and 116 more]; TGFB1 [PMID 18635743, 19435893, 28342888]; TMED3; TNF [PMID 7534305, 9374527, 10802230, 12723939, 16030167, 19435893 and 5 more]; TNFSF10 [PMID 30817944].
AKT1 has its state changed by TNFSF11; TP53 [PMID 20549698]; TRIB3 [PMID 12167717, 15268862, 15314020, 15467718, 15718470, 19303758 and 1 more]; TRIM26; TSHR [PMID 30543897]; TXN [PMID 16298680]; VEGFA [PMID 1374684, 1381348, 2466336, 2833705, 7543144, 7624799 and 117 more]; XBP1 [PMID 36306618].
AKT1 is affected by (+)-Eudesmin [PMID 31026422]; (+)-Tetrandrine [PMID 30549224, 31255635]; (+)-catechin [PMID 16413414]; (+)-epicatechin-3-O-gallate [PMID 21945981, 29061316]; (-)-cotinine [PMID 22687995]; (-)-epigallocatechin 3-gallate [PMID 19244381, 23954321, 25655047, 29061316, 35218280]; (-)-gambogic acid [PMID 19433130, 33533530]; (-)-trans-epsilon-viniferin [PMID 34144024]; (20S)-ginsenoside Rh2 [PMID 32762018]; (R)-adrenaline [PMID 32305330]; (R,R,R)-alpha-tocopherol [PMID 22343715]; (S)-naringenin [PMID 22692793, 25866363]; (S)-ropivacaine [PMID 36193553]; (Z)-ligustilide [PMID 23973442]; 1,1,1-Trichloro-2-(o-chlorophenyl)-2-(p-chlorophenyl)ethane [PMID 34167450]; 1,2,5,6,9,10-hexabromocyclododecane [PMID 24960055]; 1,3-dichloropropan-2-ol [PMID 33581215]; 1,4-naphthoquinone [PMID 30871965]; 14,15-Epoxy-5,8,11-eicosatrienoic acid [PMID 16286479]; 17beta-estradiol [PMID 11029403, 11044445, 11438544, 11532940, 12431978, 15569929 and 22 more]; 17beta-hydroxy-17-methylestra-4,9,11-trien-3-one [PMID 17325745]; 2,3',4,4',5-Pentachlorobiphenyl [PMID 25644787]; 2,3,7,8-tetrachlorodibenzodioxine [PMID 11309286, 12668121, 16051281, 21807014, 24231000, 27312872 and 2 more]; 2,3-bis(4-hydroxyphenyl)propionitrile [PMID 35007301]; 2-(2-amino-3-methoxyphenyl)chromen-4-one [PMID 15358673, 15608143, 15867384].
AKT1 is affected by 2-(3-hydroxyoctyl)-5-oxo-1-pyrrolidineheptanoic acid [PMID 25094029]; 2-acetamidofluorene [PMID 11960367, 17303067]; 2-methoxy-17beta-estradiol [PMID 26011145]; 2-methylcholine [PMID 21179406]; 2-trans,6-trans,10-trans-geranylgeranyl diphosphate [PMID 18031796]; 27-Hydroxycholesterol [PMID 33131013, 33880675]; 3,3',4,4',5-pentachlorobiphenyl [PMID 21703328, 24709675]; 3,3',5-triiodo-L-thyronine [PMID 16021636, 18096819]; 3-Nitrobenzanthrone [PMID 34036453]; 3-iodobenzyl-5'-N-methylcarboxamidoadenosine; 3-methyladenine [PMID 16882451, 32043704]; 4-(N-nitrosomethylamino)-1-(3-pyridyl)butan-1-one [PMID 12511591, 34784199]; 4-aminophenol [PMID 22162043]; 4-hydroxy-17beta-estradiol [PMID 15050414]; 4-hydroxynon-2-enal [PMID 23845594, 24825450]; 4-hydroxyphenyl retinamide [PMID 16230421, 25246272]; 4-phenylbutyric acid [PMID 28245985, 32283200, 36640941, 37148176]; 5'-S-methyl-5'-thioadenosine [PMID 31712395]; 5-aza-2'-deoxycytidine [PMID 17283156, 18636160, 21170675, 30191986]; 5-azacytidine [PMID 22841775]; 5-chloro-7-iodoquinolin-8-ol [PMID 16648635]; 5-fluorouracil [PMID 17918158, 18794807, 19885610, 24095863, 34151400]; 5-methoxypsoralen [PMID 30576070]; 6,7-dimethoxy-2-phenylquinoxaline [PMID 25896968]; 6-chloro-2,3,4,9-tetrahydro-1H-carbazole-1-carboxamide [PMID 25536389].
AKT1 is affected by 8-Br-cAMP [PMID 22079614]; 9,10-anthraquinone [PMID 26915975]; 9-cis-retinoic acid [PMID 16288212, 16340750]; AH23848 [PMID 19407222]; AM-251 [PMID 17583570, 33817834]; ARS-1620 [PMID 31332011]; ATP [PMID 24300283]; AZD4547 [PMID 26853465]; Antrocin [PMID 36565974]; Arsenic [PMID 24582688, 32062438, 32802178, 33396024, 33736254, 36861143]; Arsenic Trioxide [PMID 12168106, 15688020, 16434995, 16882451, 17077332, 18566239 and 28 more]; Auriculasin [PMID 30236598, 30817944]; BKM120 [PMID 23151917, 24576621, 30316766]; BMS-754807 [PMID 24986516]; Bavachinin [PMID 37358659]; Betanin [PMID 37401526]; Butylbenzyl phthalate [PMID 22552774, 29864457, 31319113]; CARBENOXOLONE [PMID 23678415]; CEDRELONE [PMID 31857088]; CH-223191 [PMID 29704546]; CHIR 99021 [PMID 34687144]; Ca ++ [PMID 16236484, 28634229]; Cacalol [PMID 20665104]; Chitosamine [PMID 18080321, 18340449]; Citalopram [PMID 30592962].
AKT1 is affected by Citalopram analog [PMID 30592962]; Copper [PMID 16648635, 16973122, 25167922, 30911355]; Cruentaren A [PMID 24450340]; Cyclosporin H [PMID 34144024]; Dasatinib [PMID 29266867]; Delta(9)-tetrahydrocannabinol [PMID 12834810, 17583570, 19509271, 21233844, 27798282, 30733293 and 3 more]; Dictamnine [PMID 34861243]; Didymin [PMID 27899290, 30928401]; Dihydrotanshinone I [PMID 26282490]; Dithiothreitol [PMID 12614848]; Docetaxel [PMID 15688368, 21803027, 25655047]; EPZ015666 [PMID 31712395]; Erucin [PMID 15896333]; Evodiamine [PMID 15710601, 20005289]; FR900359 [PMID 37730182]; GSK690693 [PMID 30871965, 31445927, 31962201, 34784199, 35259468]; GW 9662 [PMID 21333731, 28834734]; Gamabufogenin [PMID 33010222]; Genipin [PMID 29630948]; Gingerenone A [PMID 26242912]; Glucosamine [PMID 18080321, 18340449]; Glucose [PMID 21031461, 21333731, 23159718, 23453443, 23954465, 24946264 and 10 more]; Glyphosate [PMID 31295307, 31874349]; Gold [PMID 27470402]; Hispolon [PMID 27037602].
AKT1 is affected by IC-87114 [PMID 16179367, 19176369]; Insulin [PMID 37005939]; Isoliensinine [PMID 31255669]; JWH-133 [PMID 30807757]; KN-93 [PMID 28025122]; Kalafungin; Kirenol [PMID 33331091]; Kukoamine B [PMID 26065936, 26164594]; L-ascorbic acid 2-phosphate [PMID 23111315]; LM-1685; LY 117018 [PMID 15876410]; LY294002 [PMID 11788791, 12438947, 12511591, 12556562, 12640124, 12710931 and 142 more]; Licochalcone A [PMID 30055311]; Liensinine [PMID 37423554]; Lithium [PMID 19440698]; Lupalbigenin [PMID 25964563]; Lupiwighteone [PMID 31604113]; ML-7 [PMID 26446980]; Manganese [PMID 17043766]; MeIQ [PMID 37005939]; MeIQx [PMID 37005939]; Mecamylamine [PMID 12511591]; Medermycin; Methanandamide [PMID 12834810]; N(alpha)-methyl-L-tryptophan [PMID 31054353].
AKT1 is affected by N-[2-(4-bromocinnamylamino)ethyl]isoquinoline-5-sulfonamide [PMID 10998351, 17640974]; N-acetyl-L-cysteine [PMID 12168106, 12614848, 18442981, 21055460, 21787718, 22867088 and 28 more]; N-acetylsphingosine [PMID 12640124, 16215670, 21821001]; N-arachidonoyl-L-alanine [PMID 27411387]; N-benzyloxycarbonyl-L-leucyl-L-leucyl-L-leucinal [PMID 18442981, 24085292, 33256086]; N-formyl-L-methionyl-L-leucyl-L-phenylalanine [PMID 15925284, 16621998, 34144024]; N-methyl-4-phenylpyridinium [PMID 15247282, 21800153, 35279586, 37051183]; N-methyl-D-aspartic acid [PMID 26065936]; N-phosphocreatine [PMID 37648050]; N-tosyl-L-phenylalanyl chloromethyl ketone [PMID 17136479]; NAD [PMID 25536389]; NSC 23766 [PMID 31018152]; Naftopidil [PMID 29374705]; Neferine [PMID 31207222, 31255669]; Nicotine [PMID 12511591, 15983034, 20727180, 24095863, 30836163, 34171359 and 1 more]; Nitidine [PMID 36175965]; Nonylphenol [PMID 29484677, 33516137]; Nor-9-carboxy-delta9-THC [PMID 30521419]; OSU-03012 [PMID 15205346]; Obacunone [PMID 25592883]; Octicizer [PMID 35503735]; Ophiopogonin D [PMID 32818624]; PP2 [PMID 15980035, 16236484, 18794807, 27087131]; PX-866 [PMID 25805502, 28634229]; Parthenin [PMID 25196075].